Left side:
- clavatol: CHEBI:188925; formula C10H12O3, charge 0; SMILES CC(=O)c1cc(C)c(O)c(C)c1O
- 2-oxoglutarate [2-oxoglutarate(2−)]: CHEBI:16810; formula C5H4O5, charge -2; SMILES O=C([O-])CCC(=O)C(=O)[O-]
- O2 [dioxygen]: CHEBI:15379; formula O2, charge 0; SMILES O=O
Right side:
- hydroxyclavatol: CHEBI:188926; formula C10H12O4, charge 0; SMILES CC(=O)c1cc(C)c(O)c(CO)c1O
- succinate [succinate(2−)]: CHEBI:30031; formula C4H4O4, charge -2; SMILES O=C([O-])CCC(=O)[O-]
- CO2 [carbon dioxide]: CHEBI:16526; formula CO2, charge 0; SMILES O=C=O
Reaction SMILES (left to right): CC(=O)C1=C(O)C(C)=C(O)C(C)=C1.O=C([O-])CCC(=O)C(=O)[O-].O=O>>CC(=O)C1=C(O)C(CO)=C(O)C(C)=C1.O=C([O-])CCC(=O)[O-].O=C=O
Status: approved, chemically balanced.

Enzymes curated in Swiss-Prot (1 proteins, 1 organisms):
- Penicillium crustosum (Blue mold fungus): claD, Clavatol oxidase claD (A0A481WNL2; physiological direction left-to-right; experimental; PMID:30811183)

Literature: PMID:30811183

These participants make up RHEA:70079: clavatol + 2-oxoglutarate + O2 = hydroxyclavatol + succinate + CO2
